Reaction: CTP + sn-Glycerol 3-phosphate <-> Diphosphate + CDPglycerol (SABIO-RK)
Pathways: Glycerophospholipid metabolism
KEGG Reaction: R00856